Subunit: PRKG1
Organism: Homo sapiens

Complexes listed under this subunit:
- PRKG1 x2 [PDB; PDB:7t4u, PDB:1zxa, PDB:4z07, PDB:7t4w, PDB:3ogj, PDB:3od0, PDB:6bg2, PDB:4ku8]